# Glycine regulon

Organism: Clostridium cellulolyticum H10
Source: RegPrecise 3
Regulator type: RNA regulatory element
Size: 2 genes in 1 operons
Method: comparative genomics reconstruction; positions are relative to the first gene's start codon

Regulated operons:
Operon serC-serA
  Element: TGATTGTTGTGGGAG... at -323 (score 45.5); GACGGACCTCTGGAG... at -244 (score 58.8)
  serC (Ccel_1188): Serine--pyruvate aminotransferase (EC 2.6.1.-)
  serA (Ccel_1189): D-3-phosphoglycerate dehydrogenase (EC 1.1.1.95)

Biological process: Glycine metabolism
Effector: Glycine
Regulator family: RF00504
Regulog: Glycine - Clostridiaceae
